b3glcta (ZFIN:ZDB-GENE-110411-147)
GO-CAM causal activity model. Organism: Danio rerio.

Annotated activities:
- b3glcta has glycosyltransferase activity [PMID 28926587]